ATG9 is a lipid scramblase involved in autophagosome formation
GO-CAM causal activity model. Organism: Saccharomyces cerevisiae S288C.
Gene products: ATG9

Activities:
1. phospholipid scramblase activity, enabled by ATG9 [PMID 33106658]
   part of: phospholipid translocation (part of autophagosome assembly) [PMID 33106658]